An enzyme

## Reaction
* ATP + H2O + phosphate-[phosphate-binding protein][side 1] = ADP + phosphate + phosphate[side 2] + [phosphate-binding protein][side 1]

## Substrates
* ATP; H2O; phosphate-[phosphate-binding protein][side 1]

## Products
* ADP; phosphate; phosphate[side 2]; [phosphate-binding protein][side 1]

Name of this enzyme: ABC-type phosphate transporter
EC 7.3.2.1
Class: Translocases > Catalysing the translocation of inorganic anions and their chelates > Linked to the hydrolysis of a nucleoside triphosphate
Systematic name: ATP phosphohydrolase (ABC-type, phosphate-importing)
Also called: phosphate ABC transporter; phosphate-transporting ATPase (ambiguous)

## Comment
* An ATP-binding cassette (ABC) type transporter, characterized by the presence of two similar ATP-binding domains/proteins and two integral membrane domains/proteins. A bacterial enzyme that interacts with an extracytoplasmic substrate binding protein and mediates the high affinity uptake of phosphate anions. Unlike P-type ATPases, it does not undergo phosphorylation during the transport process.

## Orthologs
* phosphate transport system ATP-binding protein (pstB, K02036): E. coli pstB

## History
* EC 7.3.2.1 created 2000 as EC 3.6.3.27, transferred 2018 to EC 7.3.2.1

## References
* Webb DC et al. Mutational analysis of the Escherichia coli phosphate-specific transport system, a member of the traffic ATPase (or ABC) family of membrane transporters. A role for proline residues in transmembrane helices. J Biol Chem 267:24661-8 (1992) PMID:1447208
* Kuan G et al. Phylogenetic analyses of the ATP-binding constituents of bacterial extracytoplasmic receptor-dependent ABC-type nutrient uptake permeases. Res Microbiol 146:271-8 (1995) PMID:7569321
* Braibant M et al. Identification of a second Mycobacterium tuberculosis gene cluster encoding proteins of an ABC phosphate transporter. FEBS Lett 394:206-12 (1996) PMID:8843165
* Saier MH Jr. Molecular phylogeny as a basis for the classification of transport proteins from bacteria, archaea and eukarya. Adv Microb Physiol 40:81-136 (1998) PMID:9889977
* Griffiths JK and Sansom CE. In: The Transporter Factsbook. San Diego: Academic Press; 1998.
